Category: Erythrokeratodermia variabilis
Organism: Homo sapiens
Source: DisGeNet, disease

Members (6):
- GJA1, GJB3, GJB4, KDSR, KRT83, LORICRIN